Reaction class: C8x-C8y:*-C1b:C8x+C8x-C8x+C8x
KEGG reaction class RC00364 (atom-type changes at the reaction centre, the different atoms and the matched atoms)

## Substrate-product pairs
L-Tyrosine / Phenol

## Reactions
L-Tyrosine + H2O <=> Phenol + Pyruvate + Ammonia (R00728)
L-Tyrosine <=> Phenol + Dehydroalanine (R12759)

## Pathways
Tyrosine metabolism (rn00350)

## Orthologs
tyrosine phenol-lyase [EC:4.1.99.2] (K01668)
